Pathway figure: Graph representing the interaction networks of selected genes
Paper: Role of Receptor for Advanced Glycation End-Products in Endometrial Cancer: A Review. Kamila Zglejc-Waszak, et al. Cancers (Basel). 2024 Sep;16(18). PMC11430655, F5
Candidate Homo sapiens genes, from OCR of the figure and alias matching: LAMA4, F8A1, COL6A3, SALL3, MCAM, ZFP57, KLHDC9, DNMT3A, TRIM28, CBFB, PAPLN, DNMT1, DNMT3B, CCNA1, RNF44, ENO2, ENO1, DNMT3L, SLC7A11, MTOR, NAALAD2, HELLS, PDK1, PDK4, SLC3A2, SLC7A5, PDK2, PKLR, ENO3, NR2F1

Caption: Graph representing the interaction networks of selected genes. The GeneMANIA network indicates the direct interaction between the methylation complex genes and molecules involved in metabolism during the progression of EC [4]. The in silico analysis revealed that TRIM28 (blue circles) and DNMT1 (orange, dashed circles) interacted with genes engaged in central carbon metabolism in cancer (hsa05230) [4], limited to Homo sapiens (https://genemania.org/) [24]. The colors of the line suggest the type of interaction, that is, red—physical interactions; purple—co-expression; orange—predicted; blue—co-localization; light blue—pathway; green—genetic interactions; olive—shared protein domains. Selected genes are represented by circles with stripes. Abbreviations: MCAM—melanoma cell adhesion molecule; RNF44—ring finger protein 44; CBFB—core-binding factor subunit beta; HELLS—helicase, lymphoid specific; KLHDC9—kelch domain-containing 9; MPPED1—metallophosphoesterase domain-containing 1; PKLR—pyruvate kinase L/R; PAPLN—papilin, proteoglycan-like sulfated glycoprotein; RBM4—RNA-binding motif protein 4; PDK2—pyruvate dehydrogenase kinase 2; PDK4—pyruvate dehydrogenase kinase 4; F8A1—coagulation factor VIII associated 1; SALL3—spalt-like transcription factor 3; SLC3A2—solute carrier family 3 member 2; NAALADL2—N-acetylated alpha-linked acidic dipeptidase-like 2; PROCA1—protein interacting with cyclin A1; ENO2—enolase 2; ENO3—enolase 3; DNMT3L—DNA methyltransferase 3-like; MTOR—mechanistic target of rapamycin kinase; TRIM28—tripartite motif-containing 28; CCNA1—cyclin A1; PDK1—pyruvate dehydrogenase kinase 1; PKM—pyruvate kinase M1/2; ENO1—enolase 1; RUNX1—RUNX family transcription factor 1; DNMT1—DNA methyltransferase 1, LAMA4—laminin subunit alpha 4, DNMT3A—DNA methyltransferase 3 alpha, NR2F1—nuclear receptor subfamily 2 group F member 1; DNMT3B—DNA methyltransferase 3 beta; SLC7A5—solute carrier family 7 member 5; COL6A3—collagen type VI alpha 3 chain; SLC7A11—solute carrier family 7 member 11; ZFP57—zinc finger protein 57. N/A—not applicable. See File S4
